# AVPR2-CNIH4 complex

Organism: Homo sapiens
Source: CORUM
Cell line: HEK293 cells
Purification: bioluminescence resonance energy transfer
Reference: PMID 24405750

CNIH4 interacts with newly synthesized G protein-coupled receptors (GPCR) and controls their export from the endoplasmic reticulum (PMID: 24405750).

Subunits (2):
- CNIH4 (cornichon family member 4): Protein cornichon homolog 4
- AVPR2 (arginine vasopressin receptor 2): Vasopressin V2 receptor

Functions: intracellular protein transport; G protein-coupled receptor signaling pathway
